DRD4-mediated signaling via G-alpha-i (inhibitory), inhibiting adenylate cyclase) following activation by dopamine (Human).
GO-CAM causal activity model. Organism: Homo sapiens.

Steps, upstream to downstream:
1. dopamine neurotransmitter receptor activity, coupled via Gi/Go, enabled by DRD4 [PMID 37221270]
   input: GNAI1 [PMID 37221270]; dopaminium(1+) [PMID 33571431]
   occurs in: plasma membrane [PMID 8413587]
   part of: adenylate cyclase-inhibiting dopamine receptor signaling pathway [PMID 37221270]
   directly positively regulates (+) step 2 (GNAI1 G protein activity) [PMID 37963465]
2. G protein activity, enabled by GNAI1 [PMID 33762731]
   occurs in: cytoplasmic side of plasma membrane [PMID 17635935]
   part of: adenylate cyclase-inhibiting dopamine receptor signaling pathway [PMID 37221270]
   directly negatively regulates (-) step 3 (ADCY6 adenylate cyclase activity) [GO_REF:0000024]
3. adenylate cyclase activity, enabled by ADCY6 [PMID 17916776, PMID 23842570]
   output: 3',5'-cyclic AMP [PMID 17916776, PMID 23842570]
   part of: adenylate cyclase-inhibiting G protein-coupled receptor signaling pathway [GO_REF:0000024]

Gene products: ADCY6, DRD4, GNAI1